Organism: Saccharomyces cerevisiae S288c
Source: YEASTRACT+
Targets: 2 genes: 0 with DNA binding evidence, 2 with expression evidence, 0 with both
Sign: positive means that the factor raises the gene's expression

lacZ - wt vs TF mutant (indirect evidence; Kim 2014, PMID 24813990). Strain S288c. Condition: 0,05% glucose. Genes positively regulated (2):
FLO11, FLO1

Regulon: MSS1 regulon
Systematic name: YMR023C
Product: Mss1p
